1-deoxy-D-xylulose 5-phosphate biosynthesis in Listeria welshimeri serovar 6b (strain ATCC 35897 / DSM 20650 / CCUG 15529 / CIP 8149 / NCTC 11857 / SLCC 5334 / V8)

Class: Metabolic intermediate biosynthesis

Sub-pathway: 1-deoxy-D-xylulose 5-phosphate from D-glyceraldehyde 3-phosphate and pyruvate
Step 1 of 1: 1-deoxy-D-xylulose-5-phosphate synthase, gene dxs (lwe1380), UniProt A0AIG6, EC 2.2.1.7
  D-glyceraldehyde 3-phosphate + pyruvate + H(+) = 1-deoxy-D-xylulose 5-phosphate + CO2 [RHEA:12605]
  Cofactors: Mg(2+), thiamine diphosphate
  Function: Catalyzes the acyloin condensation reaction between C atoms 2 and 3 of pyruvate and glyceraldehyde 3-phosphate to yield 1-deoxy-D-xylulose-5-phosphate (DXP).
  Evidence for the pathway: by sequence model
